# glycine reductase complex component B subunit gamma
KEGG ortholog K10672
Symbol: grdB
EC: 1.21.4.2

Functional classification:
KEGG Orthology (KO) > Not Included in Pathway or Brite > Unclassified: metabolism > Enzymes with EC numbers
Enzymes > 1. Oxidoreductases > 1.21  Catalysing the reaction X-H + Y-H = X-Y > 1.21.4  With a disulfide as acceptor > 1.21.4.2  glycine reductase

Cross-references:
GO: 0030699

References:
Wagner M et al. Substrate-specific selenoprotein B of glycine reductase from Eubacterium acidaminophilum. Biochemical and molecular analysis. Eur J Biochem 260:38-49 (1999) PMID:10091582
